Dextroamphetamine (USAN)
KEGG drug D03740
Also called: Dexamfetamine (INN); Xelstrym (TN)

Properties:
- Formula: C9H13N
- Exact mass: 135.1048
- Mol weight: 135.21

Efficacy:
- Stimulant (central)

Diseases:
- Attention deficit hyperactivity disorder

Targets:
- SLC18A2 (VMAT2)
- SLC6A2 (NAT1)
- SLC6A3 (DAT1)

Pathways of the targets:
- Synaptic vesicle cycle (hsa04721)
- Serotonergic synapse (hsa04726)
- Dopaminergic synapse (hsa04728)
- Amphetamine addiction (hsa05031)

Metabolism:
- Enzyme: CYP2D6

Class:
- Neuropsychiatric agent
- DG03085  Selective norepinephrine reuptake inhibitor (NRI)
- Metabolizing enzyme substrate
- DG01644  CYP2D6 substrate

Classification:
- Anatomical Therapeutic Chemical (ATC) classification > N NERVOUS SYSTEM > N06 PSYCHOANALEPTICS > N06B PSYCHOSTIMULANTS, AGENTS USED FOR ADHD AND NOOTROPICS > N06BA Centrally acting sympathomimetics > N06BA02 Dexamfetamine
- Drug groups > Neuropsychiatric agent > DG03085  Selective norepinephrine reuptake inhibitor (NRI) > DG00967  Dexamfetamine
- Drug groups > Metabolizing enzyme substrate > DG01644  CYP2D6 substrate > DG00967  Dexamfetamine
- Target-based classification of drugs > Transporters > Solute carrier family > SLC6 > SLC6A2 (NAT1)
- Target-based classification of drugs > Transporters > Solute carrier family > SLC6 > SLC6A3 (DAT1)
- Target-based classification of drugs > Transporters > Solute carrier family > SLC18 > SLC18A2 (VMAT2)
- Drug metabolizing enzymes and transporters [br08309.html] > Drug metabolizing enzymes
- Prodrugs [br08324.html]
- Narcotics and psychotropics in Japan [br08308.html] > Stimulants by Control Act Article 2 Appended Table and Cabinet Order

Comment:
- Compoment of Biphetamine (TN)
- Same as: C07884
- ATC code: N06BA02
- Chemical structure group: DG00967
- Product (DG00967): D03740<US> D02078<US>

Cross-references:
- CAS: 51-64-9
- PubChem: 17397829
- ChEBI: 4469
- PDB-CCD: 1WE[PDBj]
- LigandBox: D03740
- J-GLOBAL: J4.121A
